(2E)-4-[(2S,4R,5R)-4,5-dihydroxy-5-({3-[(2S,3S)-3-hydroxybutan-2-yl]oxiran-2-yl}methyl)-3-oxooxan-2-yl]-3-methylbut-2-enoate (cpd35305) in ModelSEED biochemistry

formula C26H41O10, charge -1, mass 513.604; SMILES C/C(=C\C(=O)OCCCCCCCCC(=O)[O-])C[C@@H]1OC[C@](O)(CC2OC2[C@@H](C)[C@H](C)O)[C@@H](O)C1=O; InChIKey NETKPOCGEWTYQU-NLTVMMARSA-M

Synonyms: mupirocin P

MetaCyc CPD-21469

Formed in:
- H2O + MupU-Product <=> H+ + ACP + (2E)-4-[(2S,4R,5R)-4,5-dihydroxy-5-({3-[(2S,3S)-3-hydroxybutan-2-yl]oxiran-2-yl}methyl)-3-oxooxan-2-yl]-3-methylbut-2-enoate (rxn46411)
Consumed in:
- (2E)-4-[(2S,4R,5R)-4,5-dihydroxy-5-({3-[(2S,3S)-3-hydroxybutan-2-yl]oxiran-2-yl}methyl)-3-oxooxan-2-yl]-3-methylbut-2-enoate => H2O + mupirocin C1 (rxn41861)